MNXR186577: reaction in the MetaNetX namespace

Reaction: diphosphate + adenylylcoelenterazine disulfonate = ATP + Watasenia luciferin
Mass and charge balanced.
Compounds:
- diphosphate (MNXM11; chebi:33019), HO7P2, charge -3, SMILES [H]OP(=O)([O-])OP(=O)([O-])[O-]
- adenylylcoelenterazine disulfonate (MNXM818587; metacycM:CPD-20237), C36H30N8O15PS2, charge -3, SMILES NC1=NC=NC2=C1N=CN2[C@@H]1O[C@H](COP(=O)([O-])OC2=C(CC3=CC=C(OS(=O)(=O)[O-])C=C3)N=C3C(CC4=CC=CC=C4)=NC(C4=CC=C(OS(=O)(=O)[O-])C=C4)=CN32)[C@@H](O)[C@H]1O
- ATP (MNXM3; chebi:30616), C10H12N5O13P3, charge -4, SMILES NC1=NC=NC2=C1N=CN2[C@@H]1O[C@H](COP(=O)([O-])OP(=O)([O-])OP(=O)([O-])[O-])[C@@H](O)[C@H]1O
- Watasenia luciferin (MNXM4131; chebi:58229), C26H19N3O9S2, charge -2, SMILES O=C1C(CC2=CC=C(OS(=O)(=O)[O-])C=C2)=NC2=C(CC3=CC=CC=C3)NC(C3=CC=C(OS(=O)(=O)[O-])C=C3)=CN12

The same reaction in each source database:
- MetaCyc RXN-18871: coelenterazine disulfonate + ATP => adenylylcoelenterazine disulfonate + diphosphate
- ModelSEED rxn45913: ATP + Watasenia luciferin = PPi + H+ + adenylylcoelenterazine disulfonate
